etoposide
Type: chemical
Organism: Homo sapiens
Identifier: CHEBI:4911

Targets:
etoposide (chemical) down-regulates the activity of TOP2A by chemical inhibition. PMID 16101488
etoposide (chemical) down-regulates the activity of TOP2B by chemical inhibition. PMID 16101488